Ortholog: protein NEDD1
KEGG ortholog K16547
Symbol: NEDD1

[Functional classification]
  KEGG Orthology (KO) > Brite Hierarchies > Protein families: genetic information processing > Chromosome and associated proteins
  KEGG Orthology (KO) > Brite Hierarchies > Protein families: signaling and cellular processes > Cytoskeleton proteins
  Chromosome and associated proteins > Eukaryotic type > Centrosome formation proteins > Pericentriolar materials (PCM) > Other PCM proteins
  Chromosome and associated proteins > Eukaryotic type > Centrosome formation proteins > Microtubules and associated factors > gamma-tubulin ring complex
  Cytoskeleton proteins > Eukaryotic cytoskeleton proteins > Microtubules > Tubulin-binding proteins > Gamma-tubulin complex components

[Genes in model organisms]
  Homo sapiens (human): NEDD1
  Mus musculus (house mouse): Nedd1
  Drosophila melanogaster (fruit fly): Grip71
  Arabidopsis thaliana (thale cress): NEDD1
  Rattus norvegicus (rat): Nedd1
  Danio rerio (zebrafish): nedd1
  Oryza sativa japonica (Japanese rice): 4346565

[References]
  Manning J and Kumar S. NEDD1: function in microtubule nucleation, spindle assembly and beyond. Int J Biochem Cell Biol 39:7-11 (2007) doi:10.1016/j.biocel.2006.08.012
  Zhu H et al. FAM29A promotes microtubule amplification via recruitment of the NEDD1-gamma-tubulin complex to the mitotic spindle. J Cell Biol 183:835-48 (2008) doi:10.1083/jcb.200807046
